Automatic matches of the figure's words to Homo sapiens gene names (unchecked): JAK2, STAT3, MT-CO2

Caption: Modulation of oxidative status and leptin signalling pathway in human mammary epithelial cells. Leptin, via its receptor Ob-R, activated several signalling pathways such as PI3K/AKT parallel to JAK/STAT cascade. This resulting in modulation of cell growth, cell survival, oxidative status and inflammation. Depending of the neoplastic status of cells, oxidative status could also modulate these pathways through glutathionylation and protein disulphides. a: in healthy cells, due to the high antioxidant status, growth and survival pathways could be attenuated by glutathionylation and protein disulphides. Thus, leptin signalling favours preferentially the induction of antioxidant defences and of inflammation. b: in neoplastic ER+ cells, the intermediate antioxidant status was not sufficient to attenuate cell growth and survival pathways. Thus, in the presence of leptin all the signalling pathways could be induced, resulting in a stimulation of growth, survival, antioxidant defences and inflammation. c: in triple-negative cells, the high ROS production associated to the lower antioxidant status could favour growth, survival, and inflammation pathways in presence of leptin. Results of this study are draw in black. Data from previous report are shown in grey. Stimulation effect is flagged by + and inhibitor effect is flagged by -. JAK: Janus kinase; Ob-R: leptin receptor; PI3K: phosphor-inositol-3-kinase; STAT3: signal transducer and activator of transcription 3; GR: glutathione reductase; GST: glutathione S transferase; GPx: glutathione peroxidase; HO-1: heme oxygenase 1; COX-2: cyclo-oxygenase 2
Paper: Activation of antioxidant defences of human mammary epithelial cells under leptin depend on neoplastic state. Sinda Mahbouli, et al. BMC Cancer. 2018;18:1264. PMC6299648, Fig. 5
Pathway figure: Oxidative status and leptin signalling pathway in human mammary epithelial cells
